MNXR144676: pyridoxal-5'-phsophate synthase

Reaction: alpha-D-ribofuranose 5-phosphate + D-glyceraldehyde 3-phosphate + L-glutamine = pyridoxal 5'-phosphate + Unknown2
Not balanced or not checked.
Compounds:
- alpha-D-ribofuranose 5-phosphate (MNXM1363910; chebi:18189), C5H11O8P, charge 0, SMILES O=P(O)(O)OC[C@H]1O[C@H](O)[C@H](O)[C@@H]1O
- D-glyceraldehyde 3-phosphate (MNXM1372045; chebi:59776), C3H5O6P, charge -2, SMILES O=C[C@H](O)COP(=O)([O-])[O-]
- L-glutamine (MNXM37; chebi:58359), C5H10N2O3, charge 0, SMILES NC(=O)CC[C@H]([NH3+])C(=O)[O-]
- pyridoxal 5'-phosphate (MNXM161; chebi:597326), C8H8NO6P, charge -2, SMILES CC1=C(O)C(C=O)=C(COP(=O)([O-])[O-])C=N1
- Unknown2 (MNXM22376; envipathM:d817c31c-d879-44c8-913d-2963d42f8203/compound/85f9a731-5b6d-4d25-854a-2e1d47ccadd1), C11H14ClNO3, charge 0, SMILES CC(CO)C(=O)N(O)CC1=C(Cl)C=CC=C1

The same reaction in each source database:
- ModelSEED rxn10005 (pyridoxal-5'-phsophate synthase; PYRIS): L-Glutamine + H+ + ribose-5-phosphate + Glyceraldehyde3-phosphate = Pyridoxal phosphate + unknown 2
